Organism: Homo sapiens
Source: CORUM
Purification: affinity chromatography technology; coimmunoprecipitation
Reference: PMID 10464311

Subunits (3):
- COL1A1 (collagen type I alpha 1 chain): Collagen alpha-1(I) chain
- ITGA11 (integrin subunit alpha 11): Integrin alpha-11
- ITGB1 (integrin subunit beta 1): Integrin beta-1

Complex: ITGA11-ITGB1-COL1A1 complex
Synonyms: integrin complex
Functions: integrin-mediated signaling pathway
